A biosynthetic gene cluster
Organism: Aphanizomenon sp. PH219 (NCBI taxon 2027336)
Biosynthetic class: ribosomal, RiPP (RiPP type Cyanobactin; precursor peptide aphE, core VMGTAVFP)
Locus: JASCQI010000027.1, positions 9648-20034. Evidence linking the locus to the compound: Correlation of genomic and metabolomic data [doi:10.1038/s41467-025-65184-2]
Annotation: completeness unknown, quality questionable.

References: doi:10.1038/s41467-025-65184-2

This cluster makes dolichospermamide A, dolichospermamide B, dolichospermamide C (MIBiG BGC0003228).

Compounds
- dolichospermamide A: C63H95N13O16, 1289.7020 Da; SMILES CC([C@H](NC([C@H](NC([C@H](NC([C@@H](CC(C=C1)=CC=C1O)NC(CNC(CNC([C@@H](CC(C=C2)=CC=C2O)NC([C@H](NC([C@@H]3N(C([C@H](NC([C@H](NC4=O)CC(C)C)=O)CO)=O)CCC3)=O)[C@H](C)CC)=O)=O)=O)=O)=O)[C@@H](C)CC)=O)C(C)C)=O)C(N[C@@H]4CCC(N)=O)=O)C; structure evidence: MS/MS [doi:10.1038/s41467-025-65184-2]; Other (Heterologous expression) [doi:10.1038/s41467-025-65184-2]; Other (Marfey's analysis) [doi:10.1038/s41467-025-65184-2]
- dolichospermamide B: C63H96N13O19P, 1369.6683 Da; SMILES CC([C@H](NC([C@H](NC([C@H](NC([C@@H](CC(C=C1)=CC=C1OP(O)(O)=O)NC(CNC(CNC([C@@H](CC(C=C2)=CC=C2O)NC([C@H](NC([C@@H]3N(C([C@H](NC([C@H](NC4=O)CC(C)C)=O)CO)=O)CCC3)=O)[C@H](C)CC)=O)=O)=O)=O)=O)[C@@H](C)CC)=O)C(C)C)=O)C(N[C@@H]4CCC(N)=O)=O)C; structure evidence: MS/MS [doi:10.1038/s41467-025-65184-2]; Other (Heterologous expression) [doi:10.1038/s41467-025-65184-2]
- dolichospermamide C: C63H97N13O22P2, 1449.6346 Da; SMILES CC([C@H](NC([C@H](NC([C@H](NC([C@@H](CC(C=C1)=CC=C1OP(O)(O)=O)NC(CNC(CNC([C@@H](CC(C=C2)=CC=C2OP(O)(O)=O)NC([C@H](NC([C@@H]3N(C([C@H](NC([C@H](NC4=O)CC(C)C)=O)CO)=O)CCC3)=O)[C@H](C)CC)=O)=O)=O)=O)=O)[C@@H](C)CC)=O)C(C)C)=O)C(N[C@@H]4CCC(N)=O)=O)C; structure evidence: MS/MS [doi:10.1038/s41467-025-65184-2]; Other (Heterologous expression) [doi:10.1038/s41467-025-65184-2]